Enzyme: 4-hydroxyphenylacetaldehyde dehydrogenase
EC 1.2.1.53
Class: Oxidoreductases > Acting on the aldehyde or oxo group of donors > With NAD+ or NADP+ as acceptor
Systematic name: 4-hydroxyphenylacetaldehyde:NAD+ oxidoreductase
Also called: 4-HPAL dehydrogenase

## Reaction
- 4-hydroxyphenylacetaldehyde + NAD+ + H2O = 4-hydroxyphenylacetate + NADH + 2 H+

## Reactions in KEGG
- 4-Hydroxyphenylacetaldehyde + NAD+ + H2O <=> 4-Hydroxyphenylacetate + NADH + H+ (R02695)

## Substrates
- 4-hydroxyphenylacetaldehyde; NAD+; H2O

## Products
- 4-hydroxyphenylacetate; NADH; H+

## Pathways
- Tyrosine metabolism (map00350)
- Metabolic pathways (map01100)

## Comment
- With EC 4.2.1.87 octopamine dehydratase, brings about the metabolism of octopamine in Pseudomonas.

## History
- EC 1.2.1.53 created 1989

## References
- Cuskey SM et al. Initial catabolism of aromatic biogenic amines by Pseudomonas aeruginosa PAO: pathway description, mapping of mutations, and cloning of essential genes. J Bacteriol 169:2398-404 (1987) PMID:3034855
